Pentose phosphate pathway in Chlamydia trachomatis serovar A (strain ATCC VR-571B / DSM 19440 / HAR-13)

Class: Carbohydrate degradation

Sub-pathway: D-ribose 5-phosphate from D-ribulose 5-phosphate (non-oxidative stage)
Step 1 of 1: Ribose-5-phosphate isomerase A, gene rpiA (CTA_0233), UniProt Q3KME9, EC 5.3.1.6
  aldehydo-D-ribose 5-phosphate = D-ribulose 5-phosphate [RHEA:14657]
  Function: Catalyzes the reversible conversion of ribose-5-phosphate to ribulose 5-phosphate.
  Evidence for the pathway: by sequence model

Sub-pathway: D-glyceraldehyde 3-phosphate and beta-D-fructose 6-phosphate from D-ribose 5-phosphate and D-xylulose 5-phosphate (non-oxidative stage)
Step 2 of 3: Transaldolase, gene tal (CTA_0335), UniProt Q3KM49, EC 2.2.1.2
  D-sedoheptulose 7-phosphate + D-glyceraldehyde 3-phosphate = D-erythrose 4-phosphate + beta-D-fructose 6-phosphate [RHEA:17053]
  Location: Cytoplasm
  Evidence for the pathway: by sequence model
